Text mining of the figure suggests these Homo sapiens genes: NLRP3, GSDMD, IL1B, IL18, IRF3, BAX, CGAS

Caption: Synthetic or natural STING agonists bind the STING protein and induce its oligomerization, which allows for the activation of TANK-binding kinase 1 (TBK1) and IκB kinase ε (IKKε) [59]. The kinases then trigger the nuclear translocation of the transcription factors interferon regulatory factor 3 (IRF3) and nuclear factor κB (NFκB) and the subsequent secretion of type I and III interferons (IFNs) and proinflammatory cytokines. Phosphorylated IRF3 can also interact with the proapoptotic protein Bax [21] and induce the intrinsic apoptotic pathway combined with cytochrome-c (cyt-c) [63] release and caspase-9 activation. This process also activates caspase-8, which inhibits the necroptotic pathway via RIPK1 cleavage and, together with caspase-9, triggers effector apoptotic caspases-3/7. Moreover, this process is accompanied by mitochondrial damage and the release of mitochondrial DNA into the cytoplasm. Released DNA can further amplify cGAS–STING pathway signaling [63, 66, 67]. Additionally, mitochondrial RNA could also escape and activate the RIG-I-like receptor pathways, resulting in amplified cytokine secretion[69]. STING agonists also activate pyroptotic caspase-1 and gasdermin-D (GSDMD) and release mature interleukin-1β (IL1β) and IL18, probably via the NLRP3 inflammasome, which can be induced by mitochondrial damage, by caspase-8 or directly by activation of the cGAS–STING pathway [1]. GSDMD forms pores both on the plasma membrane and on the mitochondrial membrane, probably further amplifying the mitochondrial damage and subsequent signaling. On the other hand, caspases-3/7 cleave and inhibit GSDMD, therefore limiting the pyroptotic pathway and mitochondrial damage, while both caspases-3/7 and caspase-1 inhibit the cGAS–STING pathway itself. Overall, the described STING agonist-induced ‘pyroptotic apoptosis’ of monocytes could present a complex mechanism for the precise regulation of cytokine secretion and activation of subsequent adaptive immune processes. The figure was created in BioRender. Pimkova Polidarova, M. (2025) https://BioRender.com/0jmybvp
Paper: STING agonists trigger monocyte death via apoptosis, pyroptosis, caspase-8 activation and mitochondrial dysfunction. Marketa Pimkova Polidarova, et al. Cell Death Discov. 2025;11(NA). PMC12579220, F6
Pathway figure: Scheme of STING agonist-induced monocyte cell death mechanism of ‘pyroptotic apoptosis’ based on our results and evidence from the literature
